Organism: Dictyoglomus thermophilum (strain ATCC 35947 / DSM 3960 / H-6-12)

Member: Phospho-N-acetylmuramoyl-pentapeptide-transferase, gene mraY (DICTH_1135), UniProt B5YEL6, EC 2.7.8.13
  UDP-N-acetyl-alpha-D-muramoyl-L-alanyl-gamma-D-glutamyl-meso-2,6-diaminopimeloyl-D-alanyl-D-alanine + di-trans,octa-cis-undecaprenyl phosphate = di-trans,octa-cis-undecaprenyl diphospho-N-acetyl-alpha-D-muramoyl-L-alanyl-D-glutamyl-meso-2,6-diaminopimeloyl-D-alanyl-D-alanine + UMP [RHEA:28386]
  Cofactors: Mg(2+)
  Location: Cell inner membrane; Multi-pass membrane protein
  Evidence for the pathway: by sequence model
Member: UDP-N-acetylmuramate--L-alanine ligase, gene murC (DICTH_1131), UniProt B5YEL2, EC 6.3.2.8
  UDP-N-acetyl-alpha-D-muramate + L-alanine + ATP = UDP-N-acetyl-alpha-D-muramoyl-L-alanine + ADP + phosphate + H(+) [RHEA:23372]
  Location: Cytoplasm
  Function: Cell wall formation.
  Evidence for the pathway: by sequence model
Member: UDP-N-acetylglucosamine--N-acetylmuramyl-(pentapeptide) pyrophosphoryl-undecaprenol N-acetylglucosamine transferase, gene murG (DICTH_1132), UniProt B5YEL3, EC 2.4.1.227
  di-trans,octa-cis-undecaprenyl diphospho-N-acetyl-alpha-D-muramoyl-L-alanyl-D-glutamyl-meso-2,6-diaminopimeloyl-D-alanyl-D-alanine + UDP-N-acetyl-alpha-D-glucosamine = di-trans,octa-cis-undecaprenyl diphospho-[N-acetyl-alpha-D-glucosaminyl-(1->4)]-N-acetyl-alpha-D-muramoyl-L-alanyl-D-glutamyl-meso-2,6-diaminopimeloyl-D-alanyl-D-alanine + UDP + H(+) [RHEA:31227]
  Location: Cell inner membrane; Peripheral membrane protein; Cytoplasmic side
  Evidence for the pathway: by sequence model

Pathway: peptidoglycan biosynthesis (cell wall biogenesis) in Dictyoglomus thermophilum (strain ATCC 35947 / DSM 3960 / H-6-12).
